APT1 (SGD:S000004484)
Organism: Saccharomyces cerevisiae S288C
Type: Gene Ontology causal activity model

Annotated activities:
- APT1 has adenine phosphoribosyltransferase activity [PMID 9864350]
- APT1 acts in AMP salvage [PMID 9864350]
Other statements:
- APT1 (located in cytoplasm) [PMID 14562095]
- APT1 (located in nucleus) [PMID 14562095]